Isovitexin (cpd01180) in ModelSEED biochemistry

formula C21H20O10, charge 0, mass 431.0; SMILES O=c1cc(-c2ccc(O)cc2)oc2cc(O)c([C@@H]3O[C@H](CO)[C@@H](O)[C@H](O)[C@H]3O)c(O)c12; InChIKey MYXNWGACZJSMBT-VJXVFPJBSA-N

Synonyms: (1S)-1,5-anhydro-1-[5-hydroxy-2-(4-hydroxyphenyl)-7-oxido-4-oxo-4H-chromen-6-yl]-D-glucitol; 6-(beta-D-glucopyranosyl)-2-hydroxynaringenin; 6-C-glucosyl-4',5,7-trihydroxyflavone; 6-C-glucosyl-apigenin; 6-C-Glucosylapigenin; 6C-hexosyl apigenin; Apigenin 6-C-glucoside; Apigenin-6-C-glucoside

KEGG C01714; MetaCyc ISOVITEXIN; ChEBI 58447

Formed in:
- Apigenin => Isovitexin (rxn04640)
- C-glucosyl-2-hydroxyflavanone <=> H2O + Isovitexin (rxn41133)
- UDP-glucose + Apigenin <=> UDP + Isovitexin (rxn60236)
Consumed in:
- UDP-glucose + Isovitexin <=> UDP + H+ + Isovitexin 2''-O-beta-D-glucoside (rxn02616, EC 2.4.1.106)
- Isovitexin => Isovitexin 2''-O-arabinoside (rxn11512)
- Isovitexin + UDP-GLUCOSE <=> UDP + H+ + Isovitexin 2''-O-beta-D-glucoside (rxn19953, EC 2.4.1.106)
- UDP-xylose + Isovitexin => UDP + 2 H+ + isovitexin-7-O-xyloside (rxn25781)
- Isovitexin + UDP-GLUCOSE => UDP + 2 H+ + Saponarin (rxn25782)
- Isovitexin + UDP-L-rhamnose => UDP + 3 H+ + isovitexin 2''-O-rhamnoside (rxn25785)
- UDP-glucose + Isovitexin => UDP + 2 H+ + Saponarin (rxn37429)
- Isovitexin + UDP-D-galactopyranose => UDP + 2 H+ + isovitexin 7-O-galactoside (rxn46110)
- Isovitexin + UDP-L-ARABINOSE => UDP + 3 H+ + isovitexin 2''-O-arabinoside (rxn47204)
- UDP-glucose + Isovitexin => UDP + 3 H+ + isovitexin 2''-O-beta-D-glucoside (rxn49283)